IP3-mediated ovulation pathway
Caenorhabditis elegans Inositol 5-Phosphatase Homolog Negatively Regulates Inositol 1,4,5-Triphosphate Signaling in Ovulation . Yen Kim Bui, et al. Mol Biol Cell. 2002 May;13(5):1641-1651. PMC111133, F1

IP3-mediated ovulation pathway. Ovulation is dependent on an IP3-mediated pathway that is activated by LIN-3 EGF and LET-23 EGFR, which likely stimulates hydrolysis of PIP2 into IP3. LFE-1 encodes an IP3R homolog, which plays a known role in releasing intracellular calcium. LFE-2 encodes an IP3K that phosphorylates IP3 into IP4 (). IPP-5 encodes a 5-phosphatase (5-Ptase), which likely dephosphorylates IP3 into IP2.

Text mining of the figure suggests these Caenorhabditis elegans genes: lin-3, let-23, lfe-2, ipp-5
